# MicroRNA‑3907

Organism: Homo sapiens
Source: miRTarBase
Content: experimentally tested microRNA to target interactions; genes are those of the organism named

Repressed targets with strong evidence (1):
- THBS1 (thrombospondin 1): Luciferase reporter assay, Western blotting, Microarray, qRT-PCR, Immunohistochemistry (IHC) (site GAGCACCA); PMID 34691259
